Transduction of Intracellular and Intercellular Dynamics in Yeast Glycolytic Oscillations (CellML model, repository ModelEngineering/ExplorerSB)

Publication: PMID 10692304

This model runs to reproduce published results in COR and OpenCell. The units are consistent throughout. This model currently reproduces Figure 4. The initial conditions were estimated and the model run to steady state to yield precise values, changing any parameters will necessitate repeating this procedure.
ABSTRACT: Under certain well-defined conditions, a population of yeast cells exhibits glycolytic oscillations that synchronize through intercellular acetaldehyde. This implies that the dynamic phenomenon of the oscillation propagates within and between cells. We here develop a method to establish by which route dynamics propagate through a biological reaction network. Application of the method to yeast demonstrates how the oscillations and the synchronization signal can be transduced. That transduction is not so much through the backbone of glycolysis, as via the Gibbs energy and redox coenzyme couples (ATP/ADP, and NADH/NAD), and via both intra- and intercellular acetaldehyde.
The original paper reference is cited below:
Transduction of Intracellular and Intercellular Dynamics in Yeast Glycolytic Oscillations, Jana Wolf, Jutta Passarge, Oscar J.G. Somsen, Jacky L. Snoep, Reinhart Heinrich and Hans V. Westerhoff, 2000, Biophysical Journal, 78, 1145-1153. PubMed ID: 10692304

Component S1
  values: S1 = 1.57982 millimolar
  d(S1)/dtime = Jo - v1
Component S2
  values: S2 = 4.828 millimolar
  d(S2)/dtime = v1 - v2
Component S3
  values: S3 = 0.468658 millimolar
  d(S3)/dtime = 2 * v2 - (v3 + v8)
Component S4
  values: S4 = 0.589392 millimolar
  d(S4)/dtime = v3 - v4
Component S5
  values: S5 = 8.21011 millimolar
  d(S5)/dtime = v4 - v5
Component S6
  values: S6 = 0.0780426 millimolar
  d(S6)/dtime = v5 - (v6 + J)
Component S6_ex
  values: S6_ex = 0.0252776 millimolar, phi = 0.1
  d(S6_ex)/dtime = phi * J - v9
Component A3
  values: A3 = 1.97281 millimolar
  d(A3)/dtime = v3 + v4 - (2 * v1 + v7)
Component A
  values: A = 4 millimolar
  A2 = A - A3
Component N2
  values: N2 = 0.384874 millimolar
  d(N2)/dtime = v3 - (v6 + v8)
Component N
  values: N = 1 millimolar
  N1 = N - N2
Component v1
  values: K_i = 1 millimolar, k_1 = 550 second order rate constant, n = 4
  f_A3 = (1 + (A3 / K_i)^n)^(-1)
  v1 = k_1 * S1 * A3 * f_A3
Component v2
  values: k_2 = 9.8 first order rate constant
  v2 = k_2 * S2
Component v3
  values: k_GAPDH_plus = 323.8 second order rate constant, k_GAPDH_minus = 57823.1 second order rate constant, k_PGK_plus = 76411.1 second order rate constant, k_PGK_minus = 23.7 second order rate constant
  v3 = (k_GAPDH_plus * k_PGK_plus * S3 * N1 * A2 - k_GAPDH_minus * k_PGK_minus * S4 * A3 * N2) / (k_GAPDH_minus * N2 + k_PGK_plus * A2)
Component v4
  values: k_4 = 80 second order rate constant
  v4 = k_4 * S4 * A2
Component v5
  values: k_5 = 9.7 first order rate constant
  v5 = k_5 * S5
Component v6
  values: k_6 = 2000 second order rate constant
  v6 = k_6 * S6 * N2
Component v7
  values: k_7 = 28 first order rate constant
  v7 = k_7 * A3
Component v8
  values: k_8 = 85.7 second order rate constant
  v8 = k_8 * S3 * N2
Component v9
  values: k_9 = 80 first order rate constant
  v9 = k_9 * S6_ex
Component glucose_influx_rate
  values: Jo = 50 flux
Component S6_flux_rate_across_the_plasma_membrane
  values: k = 375 first order rate constant
  J = k * (S6 - S6_ex)